Pathway figure: How ERK1/2 Activation Controls Cell Proliferation and Cell Death Is Subcellular Localization the Answer?
Paper: How ERK1/2 Activation Controls Cell Proliferation and Cell Death Is Subcellular Localization the Answer?. Yohannes Mebratu, et al. Cell Cycle. ;8(8):1168-1175. PMC2728430, F1
Automatic matches of the figure's words to Homo sapiens gene names (unchecked): GRB2, ELK1, FOS
Automatic matches of the figure's words to Mus musculus gene names (unchecked): Grb2, ras, Fos

Caption: Activation of receptor tyrosine kinases (RTKs) or G protein-coupled receptors (GPCRs) by growth factors or mitogens leads to the recruitment of an adaptor protein Grb2 (growth factor receptor bound protein) and the guanine nucleotide exchange factor (SOS). The SOS activates Ras to recruit and activate Raf at the plasma membrane by phosphorylation at multiple sites. MEK1/2 is which then phosphorylated at two serine residues that subsequently phosphorylates ERK1/2 on both threonine and tyrosine. Activated ERK1/2 phosphorylates RSK and both RSK and ERK translocate to the nucleus where they activates multiple transcription factors ultimately resulting in effector protein synthesis and causing changes in cell proliferation and survival. ERK phosphorylation of MEK and possibly Raf can inactivate the pathway at those steps creating a negative feedback loop.
